tetrahydro-4-hydroxyphenylpyruvate (cpd40186) in ModelSEED biochemistry

formula C9H11O4, charge -1; SMILES O=C([O-])C(=O)CC1C=CC(O)CC1; InChIKey ABMPOYCAXJZJJB-UHFFFAOYSA-M

Synonyms: 1,2,3,4-tetrahydro-4-hydroxyphenylpyruvate; 3-(4-hydroxycyclohex-2-en-1-yl)-2-oxopropanoate; 3-(4-hydroxycyclohex-2-enyl)-2-oxopropanoate; H4HPP

ChEBI 64790

Formed in:
- NADH + H+ + 3-(4-hydroxycyclohex-2-en-1-ylidene)pyruvate <=> NAD + tetrahydro-4-hydroxyphenylpyruvate (rxn50242)
Consumed in:
- L-Phenylalanine + tetrahydro-4-hydroxyphenylpyruvate <=> Phenylpyruvate + tetrahydrotyrosine (rxn50142)